vanillate monooxygenase
KEGG ortholog K03862
Symbol: vanA
EC: 1.14.13.82

Reactions catalysed
  Vanillate + Oxygen + NADH + H+ <=> 3,4-Dihydroxybenzoate + NAD+ + H2O + Formaldehyde (R05274)

Pathways
  Aminobenzoate degradation (map00627)
  Metabolic pathways (map01100)
  Microbial metabolism in diverse environments (map01120)

Functional classification
  Enzymes > 1. Oxidoreductases > 1.14  Acting on paired donors, with incorporation or reduction of molecular oxygen > 1.14.13  With NADH or NADPH as one donor, and incorporation of one atom of oxygen into the other donor > 1.14.13.82  vanillate monooxygenase

Genes in model organisms
  Pseudomonas aeruginosa PAO1: vanA

Cross-references
  COG: COG4638
  GO: 0018489

References
  Brunel F and Davison J. Cloning and sequencing of Pseudomonas genes encoding vanillate demethylase. J Bacteriol 170:4924-30 (1988) PMID:3170489
  Priefert H et al. Molecular characterization of genes of Pseudomonas sp. strain HR199 involved in bioconversion of vanillin to protocatechuate. J Bacteriol 179:2595-607 (1997) PMID:9098058
